Reaction: allantoate (MNXM584) [side 1] = allantoate (MNXM584) [side 2]
Mass and charge balanced. Transport between compartments.
Compounds:
- allantoate (MNXM584; chebi:17536), C4H7N4O4, charge -1, SMILES NC(=O)NC(NC(N)=O)C(=O)[O-]

The same reaction in each source database:
- BiGG: Allantoate [cytosol] = Allantoate [extracellular]
- BiGG: Allantoate [mitochondrion] = Allantoate [cytosol]
- BiGG: Allantoate [model boundary] = Allantoate [extracellular]
- ModelSEED: Allantoate [outside] = Allantoate [inside]
- ModelSEED: Allantoate [inside] = Allantoate [outside]

Names: Allantoate irreversible uniport; Allantoate transport via diffusion, mitochondria; Allantoate exchange; Allantoate permease; DAL5; allantoate irreversible uniport; allantoate transport via diffusion; allantoate transport via diffusion, mitochondria; R_ALLTTtm

Source identifiers: BiGG ALLTTti, BiGG ALLTTtm, BiGG EX_alltt_e, ModelSEED rxn09697, ModelSEED rxn34488
MetaNetX MNXR95773
